# valategrast
Type: synthetic organic

Targets:
1. integrin α4β1 [ITGA4|ITGB1] (inhibitor, inhibition; human; PMID 15545307)
2. integrin α4β7 [ITGA4|ITGB7] (inhibitor, inhibition; human; PMID 15545307)
3. integrin, alpha 4 subunit (antigen CD49D, alpha 4 subunit of VLA-4 receptor) [ITGA4] (inhibitor, inhibition; human; PMID 15545307)